Organism: Homo sapiens

Regulation collected from pathway and interaction resources:
- NEDD4 (E3 ubiquitin-protein ligase NEDD4) inhibits [this gene product] [SIGNOR; PMID 35167936]
- HIF1A (Hypoxia-inducible factor 1-alpha) regulates transcription of [this gene product] [HTRIdb; PMID 19828020]
- hsa-miR-197 targets the mRNA of [this gene product] [miR2Disease, miRTarBase, miRecords; PMID 19671678]
- hsa-miR-373-3p targets the mRNA of [this gene product] [miRecords; PMID 15685193]
- hsa-miR-378;hsa-miR-378* targets the mRNA of [this gene product] [miRTarBase; PMID 18077375]
- hsa-miR-93 targets the mRNA of [this gene product] [miR2Disease, miRTarBase, miRecords; PMID 19671678]
- hsa-miR-98 targets the mRNA of [this gene product] [miR2Disease, miRTarBase, miRecords; PMID 19671678]
- Ubiquitination at Lys71 by NEDD4 [SIGNOR; PMID 35167936]
- Binding partners, no direction known: HSPA4L [HINT, SPIKE; PMID 17353931, 33961781, 17145710]; MDFI [HuRI, IntAct; PMID 25416956, 29892012, 32296183]

Intercellular roles and location: intracellular

Target: TUSC2
Identifier: O75896
Protein name: Tumor suppressor candidate 2